microRNA: hsa-miR-517c-3p
Species: Homo sapiens
Database: miRTarBase
Content: experimentally tested microRNA to target interactions; genes are those of the organism named

Repressed targets with strong evidence (1):
- PTK2B (protein tyrosine kinase 2 beta): Luciferase reporter assay, Microarray, qRT-PCR, Western blot; PMID 23142219

Weak evidence from HITS-CLIP, PMID 19536157 (1):
- IFT54 (intraflagellar transport 54)

Weak evidence from HITS-CLIP, PMID 22927820 (1):
HNRNPU

Weak evidence from HITS-CLIP, PMID 23706177 (1):
ZNF431

Weak evidence from HITS-CLIP, PMID 23824327 (2):
- NACC2 (NACC family member 2)
- THAP2 (THAP domain containing 2)

Weak evidence from PAR-CLIP, HITS-CLIP, PMID 21572407 (1):
DBN1

Weak evidence from PAR-CLIP, PMID 21572407 (1):
DNAJC28

Weak evidence from PAR-CLIP, PMID 22012620 (1):
USP1

Weak evidence from PAR-CLIP, PMID 23446348 (1):
NUP42

Weak evidence from PAR-CLIP, PMID 23592263 (1):
EFHD2

Weak evidence from PAR-CLIP, PMID 26701625 (1):
RUSF1

Weak evidence from PAR-CLIP, PMID 27292025 (1):
THOC5
